Regulon: CueR regulon
Species: Shewanella denitrificans OS217
Database: RegPrecise 3
Biological process: Copper resistance
Effector: Copper ion, (Cu+)
Regulator family: MerR
Regulator locus tag: Sden_3690
Regulog: CueR - Shewanellaceae
Regulator type: Transcription factor
Regulation mode: activator (repressor)
Size: 2 genes in 1 operons
Method: comparative genomics reconstruction; positions are relative to the first gene's start codon

Regulated operons:
- copA-cueR. Site: ACCTTACCATGATGGCAAGCT at -61 (score 5.1). Genes: copA (Sden_3691): Copper-translocating P-type ATPase (EC 3.6.3.4); cueR (Sden_3690): Copper-responsive transcriptional regulator, MerR family.
